Reaction: 1,2-Diacyl-sn-glycerol(20:5(5Z,8Z,11Z,14Z,17Z)/16:1(9Z)) (MNXM1091564) + Digalactosyl-diacylglycerol(20:5(5Z,8Z,11Z,14Z,17Z)/16:1(9Z)) (MNXM1092845) = 2 1,2-Diacyl-3-O-galactosyl-sn-glycerol(20:5(5Z,8Z,11Z,14Z,17Z)/16:1(9Z)) (MNXM1093378)
Not balanced or not checked.
Compounds:
- 1,2-Diacyl-sn-glycerol(20:5(5Z,8Z,11Z,14Z,17Z)/16:1(9Z)) (MNXM1091564; biggM:12dgr205n31619Z)
- Digalactosyl-diacylglycerol(20:5(5Z,8Z,11Z,14Z,17Z)/16:1(9Z)) (MNXM1092845; biggM:dgdg205n31619Z)
- 1,2-Diacyl-3-O-galactosyl-sn-glycerol(20:5(5Z,8Z,11Z,14Z,17Z)/16:1(9Z)) (MNXM1093378; biggM:mgdg205n31619Z)

The same reaction in each source database:
- BiGG: 1,2-Diacyl-sn-glycerol(20:5(5Z,8Z,11Z,14Z,17Z)/16:1(9Z)) + Digalactosyl-diacylglycerol(20:5(5Z,8Z,11Z,14Z,17Z)/16:1(9Z)) = 2 1,2-Diacyl-3-O-galactosyl-sn-glycerol(20:5(5Z,8Z,11Z,14Z,17Z)/16:1(9Z))

Names: Galactolipid galactosyltransferase(20:5(5Z,8Z,11Z,14Z,17Z)/16:1(9Z))

Source identifiers: BiGG GGGT_EPA_HDE_2_c, BiGG GGGT_EPA_HDE_8_h
MetaNetX MNXR157599
